Amino acid metabolism in triple-negative breast cancer cells
Homo sapiens pathway, WikiPathways WP5213
Classified as: glycine metabolic pathway; serine metabolic pathway; cancer pathway; triple-receptor negative breast cancer; breast cancer; glutamine metabolic pathway; amino acid metabolic pathway; amino acid metabolic disorder; disease pathway

Amino acid metabolism in triple-negative breast cancer cells. The glutamine, serine and glycine metabolic pathways are significantly upregulated. The upregulated expression of key genes within the glutamine, serine and glycine metabolic pathways have also been observed in triple-negative breast cancer cells

How the pathway is wired:
- sulfasalazine inhibits SLC7A11
- glutamine is converted to glutamine (catalysed by SLC1A5)
- glutamine leads to glutamate
- glutamine leads to glutamate (catalysed by GLS)
- glutamine leads to glutamate [mitochondria] (catalysed by GLS [mitochondria])
- glutamate leads to α-ketoglutarate [mitochondria] (catalysed by PSAT1)
- glutamate is converted to glutamate (catalysed by SLC7A11)
- glutamate [mitochondria] leads to NH₃ [mitochondria]
- glutamate [mitochondria] leads to α-ketoglutarate [mitochondria] (catalysed by Aminotransferase [mitochondria])
- glutamate [mitochondria] leads to α-ketoglutarate [mitochondria]
- α-ketoglutarate [mitochondria] leads to malate [mitochondria]
- malate [mitochondria] leads to oxaloacetate [mitochondria]
- oxaloacetate [mitochondria] inhibits Aminotransferase [mitochondria]
- oxaloacetate [mitochondria] leads to citrate [mitochondria]
- citrate [mitochondria] leads to α-ketoglutarate [mitochondria]
- cystine is converted to cystine (catalysed by SLC7A11)
- glucose is converted to glucose (catalysed by GLUT1 (SLC2A1))
- glucose leads to 3-phospho-glycerate
- 3-phospho-glycerate leads to phosphohydroxypyruvate (catalysed by PHGDH)
- 3-phospho-glycerate leads to pyruvate
- phosphohydroxypyruvate leads to phosphoserine (catalysed by PSAT1)
- phosphoserine leads to serine (catalysed by PSPH)
- serine leads to glycine (catalysed by SHMT)
- glycine leads to reduced glutathione
- CB-839 [mitochondria] inhibits GLS [mitochondria]

Also drawn, without a connecting line: ([Serine metabolism], [Glycine metabolism])

Members (7): PSPH, SLC1A5, GLS, SLC2A1, PSAT1, SLC7A11, PHGDH

Compounds: glucose (Wikidata Q37525), CB-839 (Wikidata Q27075751), glutamine (PubChem-compound 5961), reduced glutathione (PubChem-compound 124886), 3-phospho-glycerate (PubChem-compound 724), serine (PubChem-compound 5951), sulfasalazine (PubChem-compound 5339), NH₃ (PubChem-compound 222), glycine (PubChem-compound 750), malate (PubChem-compound 160434), phosphohydroxypyruvate (PubChem-compound 5460375), phosphoserine (PubChem-compound 68841), pyruvate (PubChem-compound 107735), cystine (PubChem-compound 595), glutamate (PubChem-compound 33032), α-ketoglutarate (PubChem-compound 51), oxaloacetate (PubChem-compound 970), citrate (PubChem-compound 31348)

Linked pathways: Serine metabolism; Glutamine metabolism; Glycine metabolism
Literature for components:
- SLC1A5: PMID 25855379, 21852960
References:
- Kung HN et al. (2011) Glutamine synthetase is a genetic determinant of cell type-specific glutamine independence in breast epithelia. PLoS Genet. PMID 21852960
- Bhutia YD et al. (2015) Amino Acid transporters in cancer and their relevance to "glutamine addiction": novel targets for the design of a new class of anticancer drugs. Cancer Res. PMID 25855379
- Wang Z et al. (2020) Metabolic reprogramming in triple-negative breast cancer. Cancer Biol Med. PMID 32296576
- Christiaan F. Labuschagne et al. (2014) Serine, but Not Glycine, Supports One-Carbon Metabolism and Proliferation of Cancer Cells https://doi.org/10.1016/j.celrep.2014.04.045. DOI 10.1016/j.celrep.2014.04.045